Pathway: lipoprotein biosynthesis (signal peptide cleavage)
Organism: Burkholderia mallei (strain NCTC 10229)

Class: Protein modification

Member: Lipoprotein signal peptidase, gene lspA (BMA10229_A1034), UniProt A2S502, EC 3.4.23.36
  Release of signal peptides from bacterial membrane prolipoproteins. Hydrolyzes -Xaa-Yaa-Zaa-|-(S,diacylglyceryl)Cys-, in which Xaa is hydrophobic (preferably Leu), and Yaa (Ala or Ser) and Zaa (Gly or Ala) have small, neutral side chains.
  Location: Cell inner membrane; Multi-pass membrane protein
  Evidence for the pathway: by sequence model
